Proteins that act on one lipid class (a kind of Monoacylglycerol), from SwissLipids.
SMILES: C(O*)(CO*)CO

Proteins acting on it or on its members in Homo sapiens (Human): PNLIPRP2 (Pancreatic lipase-related protein 2)

This is decanoylglycerol.